A mathematical model (Mus musculus; Helicobacter pylori)

Compartments: compartment (size 1) BTO:0005568

Species
- NaiveCD4: initial 200; UniProt P06332 Cd4
- nTreg: initial 100; CL:0002677
- Tfh: initial 1; CL:0002038
- Tfr: initial 1; CL:0002677
- Bcl6: initial 1; UniProt P41183 Bcl6
- Blimp1: initial 1; UniProt Q60636 Prdm1
- FoxP3: initial 1; UniProt Q99JB6 Foxp3
- STAT3: initial 1; UniProt P42227 Stat3
- STAT5: initial 0; fixed; UniProt P42232 Stat5b
- IL2: initial 0.0001; fixed; UniProt P04351 Il2
- IL4: initial 1; UniProt P07750 Il4
- IL6: initial 1; UniProt P08505 Il6
- IL10: initial 1; UniProt P18893 Il10
- IL21: initial 1; UniProt Q9ES17 Il21
- CXCR5: initial 1; UniProt Q04683 Cxcr5
- ICOS: initial 1; UniProt Q9WVS0 Icos
- TGFb: initial 1; UniProt Q64729 Tgfbr1
- Tgif1: initial 1; UniProt P70284 Tgif1
- RXR: initial 1; UniProt P28700 Rxra

Reactions
1. NaiveCD4 Source (production): (nothing) => NaiveCD4
   rate = compartment * Constant_flux__irreversible(v)
   with v = 100
   This reaction represents constitutive naive CD4 cell production.
2. NaiveCD4 Death: NaiveCD4 => (nothing)
   rate = compartment * k1 * NaiveCD4
   with k1 = 0.035655
   This reaction represents the constitutive naiveCD4 cell death.
3. nTreg Source (production): (nothing) => nTreg
   rate = compartment * Constant_flux__irreversible(v)
   with v = 10
   This reaction represents constitutive nTreg cell production.
4. nTreg Death: nTreg => (nothing)
   rate = compartment * k1 * nTreg
   with k1 = 0.03
   This reaction represents the constitutive nTreg cell death.
5. Tfh Differentiation: NaiveCD4 => Tfh
   modifiers: Bcl6 (raises the rate), IL10 (lowers the rate)
   rate = compartment * Cell_Differentiation__1A_1I__1(Bcl6, IL10, NaiveCD4, alpha, gamma)
   with alpha = 0.1, gamma = 0.364318
   GO:0061470
6. Tfr Differentiation: nTreg => Tfr
   modifiers: Bcl6 (raises the rate), CXCR5 (raises the rate)
   rate = compartment * Cell_Differentiation__2A__1(Bcl6, CXCR5, gamma1, gamma2, nTreg)
   with gamma1 = 0.0555708, gamma2 = 0.111444
   GO:0045066
   This reaction represents differentiation of Treg to Tfr by Bcl-6 and CXCR-5 .
7. Tfh Death: Tfh => (nothing)
   rate = compartment * k1 * Tfh
   with k1 = 0.03
   GO:0070231
8. Tfr Death: Tfr => (nothing)
   rate = compartment * k1 * Tfr
   with k1 = 0.03
   GO:0070238
9. Bcl6 Activation (production): (nothing) => Bcl6
   modifiers: ICOS (raises the rate), STAT3 (raises the rate), Blimp1 (lowers the rate), STAT5 (lowers the rate), RXR (lowers the rate)
   rate = compartment * Molecule_Production__2A_3I__v2_1(Blimp1, ICOS, RXR, STAT3, STAT5, alpha1, alpha2, alpha3, sigma1, sigma2)
   with alpha1 = 0.20001, alpha2 = 1.36752, alpha3 = 0.1253, sigma1 = 3.24417, sigma2 = 3.2195
   This reaction represents Bcl6 activation by STAT3 and ICOS, and inhibition of Bcl6 activation by STAT5, RXR and Blimp1.
10. Blimp1 Activation (production): (nothing) => Blimp1
   modifiers: Tfr (raises the rate), Bcl6 (lowers the rate)
   rate = compartment * Molecule_Production__1A_1I__1(Bcl6, Tfr, alpha, sigma)
   with alpha = 2.386, sigma = 3.59995
   This reaction represents Blimp1 activation by Tfr, and inhibition of Blimp1 activation by Bcl-6
11. FoxP3 Activation (production): (nothing) => FoxP3
   modifier: nTreg (raises the rate)
   rate = compartment * Molecule_Production__1A_0I__1(nTreg, sigma)
   with sigma = 0.1
   This reaction represents FoxP3 activation by nTreg
12. STAT3 Activation (production): (nothing) => STAT3
   modifiers: IL6 (raises the rate), IL21 (raises the rate)
   rate = compartment * Molecule_Production__2A_0I__1(IL21, IL6, sigma1, sigma2)
   with sigma1 = 0.1253, sigma2 = 0.1
   This reaction represents STAT3 activation by IL6 and IL21.
13. STAT5 Activation (production): (nothing) => STAT5
   modifier: IL2 (raises the rate)
   rate = compartment * Molecule_Production__1A_0I__2(IL2, sigma)
   with sigma = 10
   This reaction represents STAT5 activation by IL21.
14. CXCR5 Production (production): (nothing) => CXCR5
   modifiers: Tfh (raises the rate), Tfr (raises the rate), Blimp1 (lowers the rate)
   rate = compartment * Molecule_Production__2A_1I__1(Blimp1, Tfh, Tfr, alpha, sigma1, sigma2)
   with alpha = 0.0539319, sigma1 = 3.0403, sigma2 = 2.92243
   This reaction represents CXCR5 production by Tfh and Tfr, and the inhibition of CXCR5 activation by Blimp1.
15. ICOS Production (production): (nothing) => ICOS
   modifier: Tfh (raises the rate)
   rate = compartment * Molecule_Production__1A_0I__3(Tfh, sigma)
   with sigma = 0.01787
   This reaction represents ICOS production by Tfh.
16. IL2 Production (production): (nothing) => IL2
   rate = compartment * Constant_flux__irreversible(v)
   with v = 0.1
17. IL4 Production (production): (nothing) => IL4
   modifier: Tfh (raises the rate)
   rate = compartment * Molecule_Production__1A_0I__3(Tfh, sigma)
   with sigma = 0.014555
   This reaction represents IL4 production, positively regulated by Tfh.
18. IL6 Production (production): (nothing) => IL6
   modifier: IL4 (lowers the rate)
   rate = compartment * Molecule_Production__0A_1I__1(IL4, alpha1, sigma1)
   with alpha1 = 0.43475, sigma1 = 0.9901
   This reaction represents IL6 production inhibited by IL4.
19. IL10 Production (production): (nothing) => IL10
   modifier: Tfr (raises the rate)
   rate = compartment * Molecule_Production__1A_0I__4(Tfr, sigma)
   with sigma = 0.0677
   This reaction represents IL10 production by Tfr
20. Bcl6 Degradation (degradation): Bcl6 => (nothing)
   rate = compartment * k1 * Bcl6
   with k1 = 0.16373
   GO:0030163
21. Blimp1 Degradation (degradation): Blimp1 => (nothing)
   rate = compartment * k1 * Blimp1
   with k1 = 0.1106
   GO:0030163
22. FoxP3 Degradation (degradation): FoxP3 => (nothing)
   rate = compartment * k1 * FoxP3
   with k1 = 0.1
   GO:0030163
23. STAT3 Degradation (degradation): STAT3 => (nothing)
   rate = compartment * k1 * STAT3
   with k1 = 0.1
   GO:0030163
24. STAT5 Degradation (degradation): STAT5 => (nothing)
   rate = compartment * k1 * STAT5
   with k1 = 0.1
   GO:0030163
25. CXCR5 Degradation (degradation): CXCR5 => (nothing)
   rate = compartment * k1 * CXCR5
   with k1 = 0.1
   GO:0030163
26. ICOS Degradation (degradation): ICOS => (nothing)
   rate = compartment * k1 * ICOS
   with k1 = 0.1
   GO:0030163
27. IL2 Degradation (degradation): IL2 => (nothing)
   rate = compartment * k1 * IL2
   with k1 = 0.1
   GO:0030163
28. IL4 Degradation (degradation): IL4 => (nothing)
   rate = compartment * k1 * IL4
   with k1 = 0.1
   GO:0030163
29. IL6 Degradation (degradation): IL6 => (nothing)
   rate = compartment * k1 * IL6
   with k1 = 0.69675
   GO:0030163
30. IL10 Degradation (degradation): IL10 => (nothing)
   rate = compartment * k1 * IL10
   with k1 = 0.1
   GO:0030163
31. IL21 Degradation (degradation): IL21 => (nothing)
   rate = compartment * k1 * IL21
   with k1 = 0.1
   GO:0030163
32. IL21 Production: (nothing) => IL21
   modifier: Tfh (raises the rate)
   rate = compartment * Molecule_Production__1A_0I__3(Tfh, sigma)
   with sigma = 0.06005
   GO:0072619
   This reaction represents IL21 production, positively regulated by Tfh.
33. TGFb Production (production): (nothing) => TGFb
   modifier: IL10 (raises the rate)
   rate = compartment * Molecule_Production__1A_0I__5(IL10, sigma)
   with sigma = 0.1
   This reaction represents TGFb activation by IL10.
34. TGFb Degradation (degradation): TGFb => (nothing)
   rate = compartment * k1 * TGFb
   with k1 = 0.1
   GO:0030163
35. RXR Activation (production): (nothing) => RXR
   modifiers: TGFb (raises the rate), Tgif1 (lowers the rate)
   rate = compartment * Molecule_Production__1A_1I__2(TGFb, Tgif1, alpha, sigma)
   with alpha = 3.04985, sigma = 0.05
36. Tgif1 Production (production): (nothing) => Tgif1
   modifier: Tfh (raises the rate)
   rate = compartment * Molecule_Production__1A_0I__3(Tfh, sigma)
   with sigma = 0.1
   This reaction represents Tgif1 activation positively regulated by Tfh.
37. RXR Degradation (degradation): RXR => (nothing)
   rate = compartment * k1 * RXR
   with k1 = 0.08465
   GO:0030163
38. Tgif1 Degradation (degradation): Tgif1 => (nothing)
   rate = compartment * k1 * Tgif1
   with k1 = 0.1
   GO:0030163

Functions
- Molecule_Production__1A_0I__2(IL2, sigma) = sigma * IL2
- Constant_flux__irreversible(v) = v
- Molecule_Production__1A_0I__1(nTreg, sigma) = sigma * nTreg
- Molecule_Production__2A_3I__v2_1(Blimp1, ICOS, RXR, STAT3, STAT5, alpha1, alpha2, alpha3, sigma1, sigma2) = (sigma1 * ICOS + sigma2 * STAT3) / ((alpha1 + Blimp1) * (alpha2 + STAT5) * (alpha3 + RXR))
- Molecule_Production__0A_1I__1(IL4, alpha1, sigma1) = sigma1 / (alpha1 + IL4)
- Molecule_Production__1A_0I__5(IL10, sigma) = sigma * IL10
- Cell_Differentiation__2A__1(Bcl6, CXCR5, gamma1, gamma2, nTreg) = gamma1 * nTreg * Bcl6 + gamma2 * nTreg * CXCR5
- Molecule_Production__2A_0I__1(IL21, IL6, sigma1, sigma2) = sigma1 * IL6 + sigma2 * IL21
- Molecule_Production__2A_1I__1(Blimp1, Tfh, Tfr, alpha, sigma1, sigma2) = (sigma1 * Tfh + sigma2 * Tfr) / (alpha + Blimp1)
- Molecule_Production__1A_0I__4(Tfr, sigma) = sigma * Tfr
- Molecule_Production__1A_1I__2(TGFb, Tgif1, alpha, sigma) = sigma * TGFb / (alpha + Tgif1)
- Molecule_Production__1A_1I__1(Bcl6, Tfr, alpha, sigma) = sigma * Tfr / (alpha + Bcl6)
- Molecule_Production__1A_0I__3(Tfh, sigma) = sigma * Tfh
- Cell_Differentiation__1A_1I__1(Bcl6, IL10, NaiveCD4, alpha, gamma) = gamma * NaiveCD4 * Bcl6 / (alpha + IL10)

This is Leber2016 - Expanded model of Tfh-Tfr differentiation - Helicobacter pylori infection (BioModels BIOMD0000000625).

Organism: Mus musculus; Helicobacter pylori
Publication: PMID 26947272
Annotated as: GO:0044419, DOID:1724, DOID:750

Leber2016 - Expanded model of Tfh-Tfr differentiation - Helicobacter pylori infection
The parameters used in the model were obtained from experiments conducted by the authors, previous publications [ 1, 2, 3] and parameter optimisation carried out in the paper using particle swarm and genetic algorithms.
This model is described in the article:
Bistability analyses of CD4+ T follicular helper and regulatory cells during Helicobacter pylori infection.
Leber A, Abedi V, Hontecillas R, Viladomiu M, Hoops S, Ciupe S, Caughman J, Andrew T, Bassaganya-Riera J.
J. Theor. Biol. 2016 Jun; 398: 74-84
Abstract:
T follicular helper (Tfh) cells are a highly plastic subset of CD4+ T cells specialized in providing B cell help and promoting inflammatory and effector responses during infectious and immune-mediate diseases. Helicobacter pylori is the dominant member of the gastric microbiota and exerts both beneficial and harmful effects on the host. Chronic inflammation in the context of H. pylori has been linked to an upregulation in T helper (Th)1 and Th17 CD4+ T cell phenotypes, controlled in part by the cytokine, interleukin-21. This study investigates the differentiation and regulation of Tfh cells, major producers of IL-21, in the immune response to H. pylori challenge. To better understand the conditions influencing the promotion and inhibition of a chronically elevated Tfh population, we used top-down and bottom-up approaches to develop computational models of Tfh and T follicular regulatory (Tfr) cell differentiation. Stability analysis was used to characterize the presence of two bi-stable steady states in the calibrated Tfh/Tfr models. Stochastic simulation was used to illustrate the ability of the parameter set to dictate two distinct behavioral patterns. Furthermore, sensitivity analysis helped identify the importance of various parameters on the establishment of Tfh and Tfr cell populations. The core network model was expanded into a more comprehensive and predictive model by including cytokine production and signaling pathways. From the expanded network, the interaction between TGFB-Induced Factor Homeobox 1 (Tgif1) and the retinoid X receptor (RXR) was displayed to exert control over the determination of the Tfh response. Model simulations predict that Tgif1 and RXR respectively induce and curtail Tfh responses. This computational hypothesis was validated experimentally by assaying Tgif1, RXR and Tfh in stomachs of mice infected with H. pylori.
The impulse of RXR as shown in the paper (figure 7C) can be implemented by creating an event in the curated SBML file.